RHEA:67596: heptadecasphing-4-enine + octadecanoyl-CoA = N-octadecanoyl-heptadecasphing-4-enine + CoA + H(+)

Participants:
- heptadecasphing-4-enine [C17 sphingosine(1+)]: CHEBI:74166; formula C17H36NO2, charge 1; SMILES CCCCCCCCCCCC/C=C/[C@@H](O)[C@@H]([NH3+])CO
- octadecanoyl-CoA [stearoyl-CoA(4−)]: CHEBI:57394; formula C39H66N7O17P3S, charge -4; SMILES CCCCCCCCCCCCCCCCCC(=O)SCCNC(=O)CCNC(=O)[C@H](O)C(C)(C)COP(=O)([O-])OP(=O)([O-])OC[C@H]1O[C@@H](n2cnc3c(N)ncnc32)[C@H](O)[C@@H]1OP(=O)([O-])[O-]
- N-octadecanoyl-heptadecasphing-4-enine [N-octadecanoyl-C17-sphingosine]: CHEBI:172405; formula C35H69NO3, charge 0; SMILES CCCCCCCCCCCC/C=C/[C@@H](O)[C@H](CO)NC(=O)CCCCCCCCCCCCCCCCC
- CoA [coenzyme A(4−)]: CHEBI:57287; formula C21H32N7O16P3S, charge -4; SMILES CC(C)(COP(=O)([O-])OP(=O)([O-])OC[C@H]1O[C@@H](n2cnc3c(N)ncnc32)[C@H](O)[C@@H]1OP(=O)([O-])[O-])[C@@H](O)C(=O)NCCC(=O)NCCS
- H(+) [hydron]: CHEBI:15378; formula H, charge 1; SMILES [H+]
Reaction SMILES (left to right): CCCCCCCCCCCC/C=C/[C@@H](O)[C@@H]([NH3+])CO.CCCCCCCCCCCCCCCCCC(=O)SCCNC(=O)CCNC(=O)[C@H](O)C(C)(C)COP(=O)([O-])OP(=O)([O-])OC[C@H]1O[C@@H](N2C=NC3=C2N=CN=C3N)[C@H](O)[C@@H]1OP(=O)([O-])[O-]>>CCCCCCCCCCCC/C=C/[C@@H](O)[C@H](CO)NC(=O)CCCCCCCCCCCCCCCCC.CC(C)(COP(=O)([O-])OP(=O)([O-])OC[C@H]1O[C@@H](N2C=NC3=C2N=CN=C3N)[C@H](O)[C@@H]1OP(=O)([O-])[O-])[C@@H](O)C(=O)NCCC(=O)NCCS.[H+]
Status: approved, chemically balanced.

Enzymes curated in Swiss-Prot (2 proteins, 2 organisms):
- Mus musculus (Mouse): Cers1, Ceramide synthase 1 (P27545; physiological direction left-to-right; experimental; PMID:21625621)
- Homo sapiens (Human): CERS1, Ceramide synthase 1 (P27544; physiological direction left-to-right; by similarity)

Literature: PMID:21625621
